Organism: Homo sapiens
Source: HGNC, mainclass

Members (3):
1. SGK1, SGK2, SGK3

Category: Serum/glucocorticoid regulated kinase family